Tamoxifen
Micropogonias undulatus, Comparative Toxicogenomics Database, MeSH D013629

Tamoxifen binds to protein:
- ESR1, ESR2A, ESR2B (PMID 15001543)
